# adenine
Type: small molecule
Organism: Homo sapiens
Identifier: CHEBI:16708

Targets:
1. adenine (small molecule) up-regulates the quantity of AMP (small molecule) as its precursor. PMID 15196008